Organism: Homo sapiens
Source: miRTarBase
Content: experimentally tested microRNA to target interactions; genes are those of the organism named

Repressed targets with strong evidence (2):
- ROCK1 (Rho associated coiled-coil containing protein kinase 1): Immunohistochemistry (IHC), Immunoprecipitaion (IP), In situ hybridization, Microarray, Western blotting (site GTGGTGCTCCGCTTCCTTGCATCTCCTGGGCCA, GATTGCTGTTTTCTGTCCTTGCTTTGGCACAACACA); PMID 33168781
- LINC00452 (long independently transcribed non-coding RNA 452): Immunohistochemistry (IHC), Immunoprecipitaion (IP), In situ hybridization, Microarray, Western blotting (site GTGGTGCTCCGCTTCCTTGCATCTCCTGGGCCA); PMID 33168781

Weak evidence from CLASH, PMID 23622248 (6):
- UBE2H (ubiquitin conjugating enzyme E2 H)
- DENND4B (DENN domain containing 4B)
- MCM2 (minichromosome maintenance complex component 2)
- FAM219B (family with sequence similarity 219 member B)
- FDXR (ferredoxin reductase)
- MCM4 (minichromosome maintenance complex component 4)

Weak evidence from HITS-CLIP, PMID 19536157 (2):
KCNJ6, TRDN

Weak evidence from HITS-CLIP, PMID 21572407 (1):
- CYP4F11 (cytochrome P450 family 4 subfamily F member 11)

Weak evidence from HITS-CLIP, PMID 23313552 (2):
- LINC00632 (long independently transcribed non-coding RNA 632)
- AGBL5 (AGBL carboxypeptidase 5)

Weak evidence from HITS-CLIP, PMID 23824327 (13):
- IL21R (interleukin 21 receptor)
- WSB1 (WD repeat and SOCS box containing 1)
- LRRC58 (leucine rich repeat containing 58)
- STARD7 (StAR related lipid transfer domain containing 7)
- C8orf33 (chromosome 8 open reading frame 33)
- MSI1 (musashi RNA binding protein 1)
- SOCS7 (suppressor of cytokine signaling 7)
- RBM3 (RNA binding motif protein 3)
- EMP2 (epithelial membrane protein 2)
- TLCD2 (TLC domain containing 2)
- FCN2 (ficolin 2)
- SIGLEC15 (sialic acid binding Ig like lectin 15)
- MRRF (mitochondrial ribosome recycling factor)

Weak evidence from HITS-CLIP, PMID 24906430 (1):
- TNIP3 (TNFAIP3 interacting protein 3)

Weak evidence from PAR-CLIP, HITS-CLIP, PMID 21572407 (1):
EFCAB11

Weak evidence from PAR-CLIP, PMID 20371350 (6):
CDK6, CRK, NAA30, NPTXR, OIP5, SNRPD3

Weak evidence from PAR-CLIP, PMID 21572407 (10):
- CDC27 (cell division cycle 27)
- MTHFD2 (methylenetetrahydrofolate dehydrogenase (NADP+ dependent) 2, methenyltetrahydrofolate cyclohydrolase)
- SMIM13 (small integral membrane protein 13)
- IBA57 (iron-sulfur cluster assembly factor IBA57)
- UGT2B10 (UDP glucuronosyltransferase family 2 member B10)
- ZNF460 (zinc finger protein 460)
- LINC00955 (long independently transcribed non-coding RNA 955)
- PSMG1 (proteasome assembly chaperone 1)
- PLCB1 (phospholipase C beta 1)
- ZBTB43 (zinc finger and BTB domain containing 43)

Weak evidence from PAR-CLIP, PMID 22012620 (4):
KMO, PLEKHB2, ELAVL2, TMEM135

Weak evidence from PAR-CLIP, PMID 22291592 (2):
MANBAL, CSRP1

Weak evidence from PAR-CLIP, PMID 23446348 (12):
CA12, ENTHD1, FRS2, GTPBP2, LYSMD3, NCAPG2, NLGN4X, RPL4, SLC2A12, SOD2, TRIM72, WDR82P1

Weak evidence from PAR-CLIP, PMID 23592263 (3):
- SSTR1 (somatostatin receptor 1)
- PEG10 (paternally expressed 10)
- TBL1XR1 (TBL1X/Y related 1)

Weak evidence from PAR-CLIP, PMID 24398324 (1):
COL23A1

Weak evidence from PAR-CLIP, PMID 26701625 (2):
- FSCN1 (fascin actin-bundling protein 1)
- ZC3H12C (zinc finger CCCH-type containing 12C)

Weak evidence from PAR-CLIP, PMID 27292025 (3):
- B2M (beta-2-microglobulin)
- SESN1 (sestrin 1)
- TOMM40L (translocase of outer mitochondrial membrane 40 like)

microRNA: hsa-miR-501-3p
